CCN2: pathway-derived functional interactions
Reactome functional interaction network. Organism: Homo sapiens.

- CCN2 acts on [activation] TGFBR2, TGFBR3.
- CCN2 is acted on by [expression control] EP300, FOXA1, GATA2, JUN, RAD21, SP1, WT1.
- CCN2 is functionally linked, without direction, to [same complex, shared input] ITGAM, ITGB2.